Reaction: O2 + 4 Ferrocytochrome c2 <-> 2 H2O + 4 Ferricytochrome c2 (SABIO-RK)
KEGG Reaction: R00082